MetaCyc pathway: thiosulfate oxidation II (via tetrathionate)

12 reactions in ModelSEED biochemistry, ordered through shared intermediates.

1. rxn17277 | thiosulfate:quinone oxidoreductase | 2 H2S2O3 + Quinones <=> Tetrathionate + Reduced-Quinones | EC 1.8.5.2
2. rxn46239 | unnamed reaction | Tetrathionate + Acceptor + 2 L-Cysteine-Desulfurases <=> Donor-H2 + 2 DsrE3A-L-cysteine-S-thiosulfonates
3. rxn44150 | unnamed reaction | DsrE3A-L-cysteine-S-thiosulfonates <=> TusA-L-cysteine-S-thiosulfonates
4. rxn41240 | unnamed reaction | 3 H2O + Acceptor + TusA-L-cysteine-S-thiosulfonates <=> 3 H+ + 2 Sulfite + Donor-H2 + L-Cysteine-Desulfurases
5. rxn35651 | thiosulfate:quinone oxidoreductase | 2 H2S2O3 + Vitamin K1 <=> Tetrathionate + Phytonadiol | EC 1.8.5.2
6. rxn35652 | thiosulfate:quinone oxidoreductase | 2 H2S2O3 + p-Benzosemiquinone <=> H+ + Quinol + Tetrathionate | EC 1.8.5.2
7. rxn35653 | thiosulfate:quinone oxidoreductase | 2 H2S2O3 + 2-Demethylmenaquinone 8 <=> Tetrathionate + 2-Demethylmenaquinol 8 | EC 1.8.5.2
8. rxn35654 | thiosulfate:quinone oxidoreductase | 2 H2S2O3 + Demethylphylloquinone <=> Tetrathionate + 3-phytyl-1,4-naphtoquinol | EC 1.8.5.2
9. rxn35655 | thiosulfate:quinone oxidoreductase | 2 H2S2O3 + Ubiquinone-8 <=> Tetrathionate + Ubiquinol-8 | EC 1.8.5.2
10. rxn35656 | thiosulfate:quinone oxidoreductase | 2 H2S2O3 + Ubiquinone-9 <=> Tetrathionate + ubiquinol(9) | EC 1.8.5.2
11. rxn35657 | thiosulfate:quinone oxidoreductase | 2 H2S2O3 + Ubidecarenone <=> Tetrathionate + ubiquinol(10) | EC 1.8.5.2
12. rxn47262 | unnamed reaction | 2 H2S2O3 + Quinones <=> Tetrathionate | EC 1.8.5.2

Classes: Thiosulfate Oxidation; Sulfur Oxidation; Aerobic Respiration; ; Sulfur Compound Metabolism; Inorganic Nutrient Metabolism; Generation of Precursor Metabolite and Energy; Degradation/Utilization/Assimilation

Contained in: superpathway of sulfur oxidation (Acidianus ambivalens)